DVUA0143 regulon
Desulfovibrio vulgaris Hildenborough, RegPrecise 3

Biological process: Nitrogen fixation
Regulator family: Fis
Regulator locus tag: DVUA0143
Regulog: DVUA0143 - Desulfovibrionales
Regulator type: Transcription factor
Regulation mode: activator
Size: 10 genes in 2 operons
Method: comparative genomics reconstruction; positions are relative to the first gene's start codon

Regulated operons:
Operon nifH-glnB-3-glnB-2-nifD-nifK-DVUA0010-nifE-nifN-nifB
  Site: CTACAAAAATGTAG at -435 (score 4.8)
  nifH (DVUA0015): Nitrogenase (molybdenum-iron) reductase and maturation protein NifH
  glnB-3 (DVUA0014): nitrogen regulatory protein P-II
  glnB-2 (DVUA0013): nitrogen regulatory protein P-II
  nifD (DVUA0012): Nitrogenase (molybdenum-iron) alpha chain (EC 1.18.6.1)
  nifK (DVUA0011): Nitrogenase (molybdenum-iron) beta chain (EC 1.18.6.1)
  DVUA0010: ferredoxin, 2fe-2s
  nifE (DVUA0009): Nitrogenase FeMo-cofactor scaffold and assembly protein NifE
  nifN (DVUA0008): Nitrogenase FeMo-cofactor scaffold and assembly protein NifN
  nifB (DVUA0007): Nitrogenase FeMo-cofactor synthesis FeS core scaffold and assembly protein NifB
Operon nifV
  Sites: CGACGATTCTGTAG at -354 (score 4.2); CTACATTTTTGTAG at -336 (score 5.3)
  nifV (DVUA0016): pyruvate carboxyltransferase
